Pathway figure: Nuclear MEK1 Sequesters PPARG and Bisects MEK1/ERK Signaling: A Non-Canonical Pathway of Retinoic Acid Inhibition of Adipocyte Differentiation
Paper: Nuclear MEK1 Sequesters PPARγ and Bisects MEK1/ERK Signaling: A Non-Canonical Pathway of Retinoic Acid Inhibition of Adipocyte Differentiation. Sandeep Dave, et al. PLoS One. 2014;9(6):e100862. PMC4069188, Figure 6
Text mining of the figure suggests these Homo sapiens genes: MAP2K1, MAPK3, XPO1, MAPK1

Caption: . Retinoylation of CRM1 enriches MEK1 in the nucleus where it sequesters PPARγ and restricts its genomic functions.
